Ortholog: V-type H+-transporting ATPase subunit G
KEGG ortholog K02152
Symbol: ATPeV1G, ATP6G

Pathways:
- Oxidative phosphorylation (map00190)
- Metabolic pathways (map01100)
- Lysosome (map04142)
- Phagosome (map04145)
- mTOR signaling pathway (map04150)
- Synaptic vesicle cycle (map04721)
- Collecting duct acid secretion (map04966)
- Vibrio cholerae infection (map05110)
- Epithelial cell signaling in Helicobacter pylori infection (map05120)
- Human papillomavirus infection (map05165)
- Rheumatoid arthritis (map05323)

Modules:
- V-type ATPase, eukaryotes (M00160)

Genes in model organisms:
- Homo sapiens (human): ATP6V1G3, ATP6V1G2, ATP6V1G1
- Mus musculus (house mouse): Atp6v1g3, Atp6v1g2, Atp6v1g1
- Drosophila melanogaster (fruit fly): Vha13
- Caenorhabditis elegans (nematode): vha-10
- Saccharomyces cerevisiae (budding yeast): VMA10
- Arabidopsis thaliana (thale cress): VMA10, VAG2, VATG3
- Rattus norvegicus (rat): Atp6v1g3, Atp6v1g1, Atp6v1g2, Atp6v1g1l1
- Danio rerio (zebrafish): atp6v1g1
- Schizosaccharomyces pombe (fission yeast): vma10
- Oryza sativa japonica (Japanese rice): 4330438, 4336883

Cross-references:
- TC: 3.A.2.2

References:
- Syntichaki P et al. The vacuolar H+ -ATPase mediates intracellular acidification required for neurodegeneration in C. elegans. Curr Biol 15:1249-54 (2005) doi:10.1016/j.cub.2005.05.057
- Smith AN et al. Molecular cloning and characterization of novel tissue-specific isoforms of the human vacuolar H(+)-ATPase C, G and d subunits, and their evaluation in autosomal recessive distal renal tubular acidosis. Gene 297:169-77 (2002) doi:10.1016/S0378-1119(02)00884-3
